Alanine and Aspartate Metabolism in Escherichia coli NA114
Subsystem of iECNA114_1301, a genome-scale metabolic model of Escherichia coli NA114. It holds 10 reactions and 13 genes.
The model file names no subsystems; reactions are grouped by the subsystem or pathway that their identifiers have in BiGG, VMH, KEGG or MetaCyc, so a group may be only a fragment of its pathway.

reaction | equation | compartment | EC | gene rule | PMID
ALAR: Alanine racemase | L-Alanine ⇌ D-Alanine | cytosol | 5.1.1.1 | dadX [ECNA114_1328] or alr [ECNA114_4213] | -
DAAD: D-Amino acid dehydrogenase | D-Alanine + Flavin adenine dinucleotide oxidized + H2O → Flavin adenine dinucleotide reduced + Ammonium + Pyruvate | cytosol | 1.4.99.1 | ECNA114_1327 | -
ALATA_L: L-alanine transaminase | 2-Oxoglutarate + L-Alanine ⇌ L-Glutamate + Pyruvate | cytosol | 2.6.1.2 | ECNA114_2380 or yfdZ [ECNA114_2461] | -
ASPTA: Aspartate transaminase | 2-Oxoglutarate + L-Aspartate ⇌ L-Glutamate + Oxaloacetate | cytosol | 2.6.1.1 | aspC [ECNA114_1014] | -
ASNNpp: L-asparaginase | L-Asparagine + H2O → L-Aspartate + Ammonium | periplasm | 3.5.1.38, 3.5.5.4, 3.5.1.1 | ansB [ECNA114_3008] | -
VPAMTr_copy2: Valine-pyruvate aminotransferase | 3-Methyl-2-oxobutanoate + L-Alanine → Pyruvate + L-Valine | cytosol | 2.6.1.66 | avtA [ECNA114_3724] | -
ASNN: L-asparaginase | L-Asparagine + H2O → L-Aspartate + Ammonium | cytosol | 3.5.1.38, 3.5.5.4, 3.5.1.1 | ECNA114_1813 or ybiK [ECNA114_0770] | -
ASNS1: Asparagine synthase (glutamine-hydrolysing) | L-Aspartate + ATP + L-Glutamine + H2O → AMP + L-Asparagine + L-Glutamate + H+ + Diphosphate | cytosol | 6.3.5.4 | asnB [ECNA114_0603] | -
ASNS2: Asparagine synthetase | L-Aspartate + ATP + Ammonium → AMP + L-Asparagine + H+ + Diphosphate | cytosol | 6.3.1.1, 6.3.5.4 | asnA [ECNA114_3893] | -
ASPT: L-aspartase | L-Aspartate → Fumarate + Ammonium | cytosol | 4.3.1.1 | aspA [ECNA114_4357] | -